# idnR regulon

Organism: Escherichia coli str. K-12 substr. MG1655
Source: Abasy Atlas

Activated targets (5):
- idnT (b4265), L-idonate / 5-ketogluconate / gluconate transporter IdnT: weak evidence
- idnR (b4264), IdnR transcriptional regulator: weak evidence
- idnO (b4266), 5-keto-D-gluconate 5-reductase: weak evidence
- idnK (b4268), D-gluconate kinase, thermosensitive: weak evidence
- idnD (b4267), L-idonate 5-dehydrogenase: weak evidence

Repressed targets (2):
- gntK (b3437), GntK: weak evidence
- gntU (b4476), gluconate transporter GntU: weak evidence

Regulator gene: b4264, DNA-binding transcriptional dual regulator IdnR
